Reaction: S-adenosyl-L-homocysteine + Cyclopropanated keto-meroacid ACP (1 cyclopropane ring) = S-adenosyl-L-methionine + Keto meroacid ACP
Not balanced or not checked.

The same reaction in each source database:
- BiGG: S-Adenosyl-L-homocysteine + H+ + Cyclopropanated keto-meroacid ACP (1 cyclopropane ring) = S-Adenosyl-L-methionine + Keto meroacid ACP
- ModelSEED: S-Adenosyl-L-methionine + keto meroacid ACP = S-Adenosyl-homocysteine + H+ + cyclopropanated keto-meroacid ACP (1 cyclopropane ring)

Names: Mycolic Acid Cyclopropanation; MYC1CYC3

Source identifiers: BiGG MYC1CYC3, ModelSEED rxn10640
MetaNetX MNXR188467
